PLD6 (Homo sapiens): relations recorded in Comparative Toxicogenomics Database
This database curates links between chemicals and genes. Its gene-to-gene pairs are inferred by rule, often only because both genes are linked to the same chemical, so the cited papers may not show a direct effect.

PLD6 has its expression controlled by TGFB1 [PMID 30165855].
PLD6 is affected by 17beta-estradiol [PMID 23019147, 30165855, 31614463]; 2,3,7,8-tetrachlorodibenzodioxine [PMID 21632981, 32109520]; Lactic Acid [PMID 30851411]; N(alpha)-methyl-L-tryptophan [PMID 31054353]; S-(1,2-dichlorovinyl)-L-cysteine [PMID 35811015]; Zinc deficiency [PMID 18593933]; all-trans-retinoic acid [PMID 23724009, 33167477]; aristolochic acid A [PMID 33212167]; benzo[a]pyrene [PMID 27901495]; bis(2-ethylhexyl) phthalate [PMID 31163220]; cadmium atom [PMID 24376830]; cisplatin [PMID 27392435, 27594783]; crocidolite asbestos [PMID 18687144]; cyclosporin A [PMID 25562108, 27989131]; dicrotophos [PMID 28302478]; lead(0) [PMID 28903495]; leflunomide [PMID 28988120, 29427785]; lipopolysaccharide [PMID 35811015]; paracetamol [PMID 21420995, 29067470]; perfluorononanoic acid [PMID 32588087]; potassium chromate [PMID 22714537]; silicon dioxide [PMID 25895662]; sulforaphane [PMID 31838189]; torcetrapib [PMID 23228038]; trichostatin A [PMID 28542535].
PLD6 is affected by urethane [PMID 28818685]; valproic acid [PMID 29154799].